# talaropentaene synthase
EC 4.2.3.220
Class: Lyases > Carbon-oxygen lyases > Acting on phosphates
Systematic name: pentaprenyl-diphosphate diphosphate-lyase [cyclizing, talaropentaene-forming]
Also called: TvTS

Reaction
* all-trans-hexaprenyl diphosphate = talaropentaene + diphosphate

Reactions in KEGG
* all-trans-Hexaprenyl diphosphate <=> Talaropentaene + Diphosphate (R13292)

Substrates
* all-trans-hexaprenyl diphosphate

Products
* talaropentaene; diphosphate

Comment
* Isolated from the fungus Talaromyces verruculosus.

Orthologs
* hexaprenyl diphosphate synthase / talaropentaene synthase (K27606)

History
* EC 4.2.3.220 created 2024

References
* Tao H et al. Discovery of non-squalene triterpenes. Nature 606:414-419 (2022) PMID:35650436
